MNXR161502: Phospholipid: diacylglycerol acyltransferase (16:1(9Z)/16:0/16:0)

Reaction: 1,2-Diacyl-sn-glycerol(16:1(9Z)/16:0) + Phosphatidylcholine(16:1(9Z)/16:0) = 1-16:1(9Z)-2-lysophosphatidylcholine + Triacylglycerol (16:1(9Z)/16:0/16:0)
Not balanced or not checked.
Compounds:
- 1,2-Diacyl-sn-glycerol(16:1(9Z)/16:0) (MNXM1091520; biggM:12dgr1619Z160)
- Phosphatidylcholine(16:1(9Z)/16:0) (MNXM1093734; biggM:pc1619Z160)
- 1-16:1(9Z)-2-lysophosphatidylcholine (MNXM1091650; biggM:1agpc161)
- Triacylglycerol (16:1(9Z)/16:0/16:0) (MNXM1094190; biggM:tag1619Z160160)

The same reaction in each source database:
- BiGG PLDAGAT_HDE_PALM_PALM_PC_3_c (Phospholipid: diacylglycerol acyltransferase (16:1(9Z)/16:0/16:0)): 1-16:1(9Z)-2-lysophosphatidylcholine + Triacylglycerol (16:1(9Z)/16:0/16:0) = 1,2-Diacyl-sn-glycerol(16:1(9Z)/16:0) + Phosphatidylcholine(16:1(9Z)/16:0)
